A glycan

Properties:
* Mass: 2858.6
* Composition: (Gal)6 (Glc)1 (GlcNAc)6 (Man)3

This glycan is (Gal)6 (Glc)1 (GlcNAc)6 (Man)3.
KEGG glycan G06440

Cross-references:
* CCSD
* GlyTouCan: G45895GY
* JCGGDB: JCGG-STR012472
